6beta-Hydroxyestradiol-17beta (cpd02447) in ModelSEED biochemistry

formula C18H24O3, charge 0, mass 288.0; SMILES C[C@]12CC[C@@H]3c4ccc(O)cc4[C@H](O)C[C@H]3[C@@H]1CC[C@@H]2O; InChIKey QZZRQURPSRWTLG-UXCAXZQLSA-N

Synonyms: 6beta-Hydroxy-17beta-estradiol; estra-1,3,5(10)-triene-3,6beta,17beta-triol

KEGG C03935; MetaCyc CPD-1077; ChEBI 16784

Formed in:
- O2 + Estradiol + AH2 <=> H2O + 6beta-Hydroxyestradiol-17beta + A (rxn06310, EC 1.14.99.11)
- O2 + Estradiol + Donor-H2 <=> H2O + 6beta-Hydroxyestradiol-17beta + Acceptor (rxn19679, EC 1.14.99.11)
- O2 + 2 H+ + Estradiol + Donor-H2 <=> H2O + 6beta-Hydroxyestradiol-17beta + Sulfur-Acceptors (rxn49260)
- O2 + Estradiol + reduced [NADPH--hemoprotein reductase] <=> H2O + H+ + 6beta-Hydroxyestradiol-17beta + oxidized [NADPH--hemoprotein reductase] (rxn52422)